cinnamate esters biosynthesis

Source: MetaCyc pathway diagram

Processes:
1. trans-cinnamate + UDP-α-D-glucose => UDP + trans-cinnamoyl-β-D-glucoside
   catalysed by: cinnamate glucosyltransferase / abscisic acid glucosyltransferase; indole-3-acetic acid glucosyltransferase / abscisic acid glucosyltransferase; UDP-glucose:scopoletin O-β-D-glucosyltransferase; SGT2; UDPG:t-cinnamate glucosyltransferase; UDPG: cinnamic acid glucosyltransferase

Identifier: PWY-5968
